N-arachidonylglycine
Rattus norvegicus, Comparative Toxicogenomics Database, MeSH C465623

Effects on cell and tissue processes:
- N-arachidonylglycine affects detection of renal blood flow, in Renal Artery (PMID 27890711)
- N-arachidonylglycine affects regulation of blood pressure, in Carotid Arteries (PMID 27890711)
- 1,3-dimethoxy-5-methyl-2-(3-methyl-6-(1-methylethenyl)-2-cyclohexen-1-yl)benzene inhibits the reaction [N-arachidonylglycine inhibits the reaction [Phenylephrine results in increased vasoconstriction]], in Mesenteric Arteries (PMID 27890711)
- 1H-(1,2,4)oxadiazolo(4,3-a)quinoxalin-1-one inhibits the reaction [N-arachidonylglycine inhibits the reaction [Phenylephrine results in increased vasoconstriction]], in Mesenteric Arteries (PMID 27890711)
- 2-(2-(4-(4-nitrobenzyloxy)phenyl)ethyl)isothiourea methanesulfonate inhibits the reaction [N-arachidonylglycine inhibits the reaction [Phenylephrine results in increased vasoconstriction]], in Mesenteric Arteries (PMID 27890711)
- N-arachidonylglycine inhibits the reaction [Phenylephrine results in increased vasoconstriction], in Mesenteric Arteries (PMID 27890711)
- [NG-Nitroarginine Methyl Ester co-treated with N-arachidonylglycine] inhibits the reaction [Carbachol inhibits the reaction [Phenylephrine results in increased vasoconstriction]], in Mesenteric Arteries (PMID 27890711)
- NG-Nitroarginine Methyl Ester inhibits the reaction [N-arachidonylglycine inhibits the reaction [Phenylephrine results in increased vasoconstriction]], in Mesenteric Arteries (PMID 27890711)
- Rimonabant inhibits the reaction [N-arachidonylglycine inhibits the reaction [Phenylephrine results in increased vasoconstriction]], in Mesenteric Arteries (PMID 27890711)
